AGER
Type: protein
Organism: Homo sapiens
Identifier: Q15109
Protein name: Advanced glycation end product-specific receptor

Curated causal relations that act on it:
Calprotectin complex (complex: S100A8, S100A9) up-regulates the activity of AGER by binding.
  Evidence (PMID 28137827; Homo sapiens): RAGE and TLR4 are well-characterized S100A8 and S100A9 receptors and expressed in AML cells Once secreted, S100A8 and S100A9 induce immune and inflammatory responses9 through interaction with receptors such as Toll-like receptor 4 (TLR4), receptor for advanced glycation end-product (RAGE), and CD33

HMGB1 (High mobility group protein B1) up-regulates the activity of AGER by binding.
  Evidence (PMID 25014009; Mus musculus): HMGB1 is known to influence cellular responses within the nervous system via two distinct receptor families; the Receptor for Advanced Glycation End-products (RAGE) and Toll-like receptors (TLRs)

S100A8 (Protein S100-A8) up-regulates the activity of AGER by binding.
  Evidence (PMID 28137827; Homo sapiens): RAGE and TLR4 are well-characterized S100A8 and S100A9 receptors and expressed in AML cells Once secreted, S100A8 and S100A9 induce immune and inflammatory responses9 through interaction with receptors such as Toll-like receptor 4 (TLR4), receptor for advanced glycation end-product (RAGE), and CD33

S100A9 (Protein S100-A9) up-regulates the activity of AGER by binding.
  Evidence (PMID 28137827; Homo sapiens, acute myeloid leukemia cell): RAGE and TLR4 are well-characterized S100A8 and S100A9 receptors and expressed in AML cells Once secreted, S100A8 and S100A9 induce immune and inflammatory responses9 through interaction with receptors such as Toll-like receptor 4 (TLR4), receptor for advanced glycation end-product (RAGE), and CD33

TIRAP (Toll/interleukin-1 receptor domain-containing adapter protein) up-regulates the activity of AGER by binding.
  Evidence (PMID 21829704; Homo sapiens, HEK-293ET cell): These results indicate that TIRAP functions as an essential adaptor protein for RAGE, binding to ligand-activated phosphorylated RAGE and transducing a signal from it.

ATM (Serine-protein kinase ATM) up-regulates the activity of AGER by phosphorylation at Ser391 (ERAELNQsEEPEAGE).
  Evidence (PMID 28977635; Homo sapiens): RAGE is phosphorylated at Serine 376 and Serine 389 by the ATM kinase and is recruited to the site of DNA-DSBs via an early DNA damage response.